# RAMP3-VIPR1 complex

Organism: Homo sapiens
Source: CORUM
Cell line: HEK293 cells
Purification: confocal microscopy
Reference: PMID 12446722

The RAMP3-VIPR1 complex does not show altered phenotypic behavior compared with the VIPR1 alone, as determined using radioligand binding in COS-7 cells.

Subunits (2):
- RAMP3 (receptor activity modifying protein 3): Receptor activity-modifying protein 3
- VIPR1 (vasoactive intestinal peptide receptor 1): Vasoactive intestinal polypeptide receptor 1

Synonyms: RAMP3-VPAC1 complex
Functions: plasma membrane; G protein-coupled receptor signaling pathway
